Text mining of the figure suggests these Homo sapiens genes: IKBKG, CHUK, IKBKB, IKBKE, TBK1, MAP3K14, MAP4K4, CDH13, SCYL1, CD40, ARHGEF7, ASCC1, H3P40, RELB, RELA, FKBP4, GTF2H4, NFKB2, PMPCB, PSIP1, H3P42, CUX1, OAS3, PMEL, SART3, TPX2, SND1, ASCC2, NFKBIA, NFKBIB, NFKBIE

Caption: Wiring diagrams of the NFκB signaling system to chart crosstalk between canonical and non-canonical signaling pathways. (A) Non-canonical control of RelA:p50. RelA:p50 is inhibited by not only IκBα, -β, -ɛ, but also IκBδ. Whereas inflammatory canonical signals lead to degradation of IκBα, -β, -ɛ, developmental signals engage the non-canonical pathway to disrupt IκBδ activity; however, both result in the nuclear translocation of RelA:p50. Interestingly, prior canonical signaling history results in an enhancement of the non-canonical-RelA:p50 axis, due to inducible expression of p100. (B) Canonical control of RelB:p52 activation. Expression of p100 and RelB are dependent on RelA:p50 activity and therefore canonical signals. The amount of basal RelB expression, controlled by constitutive canonical pathway activity, rather than the inducible p100 expression, is the main determinant of the strength of non-canonical signaling.
Paper: A single NFκB system for both canonical and non-canonical signaling. Vincent Feng-Sheng Shih, et al. Cell Res. 2011 Jan;21(1):86-102. PMC3193412, F7
Pathway figure: Wiring diagrams of the NFKB signaling system to chart crosstalk between canonical and non-canonical signaling pathways
